dicyclohexyl phthalate
Homo sapiens, Comparative Toxicogenomics Database, MeSH C036042

Dicyclohexyl phthalate results in decreased activity of protein:
- HSD11B2 (PMID 16184081)

Dicyclohexyl phthalate binds to protein:
- NR1I3 (PMID 25938866)

Dicyclohexyl phthalate results in increased activity of protein:
- NR1I3 (PMID 28927721)

Interactions in context:
- dicyclohexyl phthalate inhibits the reaction [Dihydrotestosterone binds to and results in increased activity of AR protein] (PMID 15840436)
- dicyclohexyl phthalate inhibits the reaction [Dihydrotestosterone results in increased activity of AR protein] (PMID 28571686)
- dicyclohexyl phthalate binds to and results in increased activity of ESR1 protein (PMID 15840436)
- dicyclohexyl phthalate inhibits the reaction [Estradiol results in increased activity of ESR1 protein] (PMID 28571686, 28717100)
- Tamoxifen inhibits the reaction [dicyclohexyl phthalate binds to and results in increased activity of ESR1 protein] (PMID 15840436)
- dicyclohexyl phthalate binds to and results in decreased activity of ESR2 protein (PMID 15840436)
- dicyclohexyl phthalate inhibits the reaction [2,3-bis(4-hydroxyphenyl)-propionitrile results in increased activity of ESR2 protein] (PMID 28717100)
- dicyclohexyl phthalate inhibits the reaction [Estradiol results in increased activity of ESR2 protein] (PMID 28571686, 28717100)
- dicyclohexyl phthalate promotes the reaction [NR1I2 protein binds to MED1 protein] (PMID 34851150)
- dicyclohexyl phthalate promotes the reaction [NR1I2 protein binds to NCOA1 protein] (PMID 34851150)
- dicyclohexyl phthalate inhibits the reaction [NR1I2 protein binds to NCOR1 protein] (PMID 34851150)
- dicyclohexyl phthalate inhibits the reaction [NR1I2 protein binds to NCOR2 protein] (PMID 34851150)
- dicyclohexyl phthalate binds to and results in increased activity of NR1I2 protein (PMID 34851150)

Effects on cell and tissue processes:
- dicyclohexyl phthalate results in decreased cellular metabolic process, in Hep G2 Cells (PMID 34697989)
- dicyclohexyl phthalate results in increased positive regulation of intracellular estrogen receptor signaling pathway, in Mammary Glands, Human, Cell Line (PMID 25449125)
